KCNJ16: pathway-derived functional interactions
Reactome functional interaction network. Organism: Homo sapiens.

- KCNJ16 is acted on by [catalysis, same complex, shared input] GABBR1, GABBR2.
- KCNJ16 is functionally linked, without direction, to [same complex, shared input] GNB1, GNG2.
- KCNJ16 is functionally linked, without direction, to [same complex] KCNJ10, KCNJ15, KCNJ2.